Caption: Restoration of p53 pathway signaling in canonical and non-canonical regulatory pathways in cancer cells. Cellular stresses activate p53 pathway signaling through p53 transactivation (canonical pathway, left panel). The p53 pathway signaling is regulated via p73, a p53 family member (such as by NSC59984), or via ATF4 (induction by small molecules such as PG3-Oc and CB002) in mutant p53-expressing cancer cells (non-canonical regulatory pathways, right panel). The gene expression via ATF4 or p73 partially overlaps with the canonical p53 targets, and some of the overlapping canonical p53 pathway signaling target genes (such as Noxa, PUMA, and p21) are crucial for the compounds to induce cell death and cell cycle arrest under different cellular conditions.
Paper: Advanced Strategies for Therapeutic Targeting of Wild-Type and Mutant p53 in Cancer. Shengliang Zhang, et al. Biomolecules. 2022 Apr;12(4):548. PMC9029346, F3
Pathway figure: Advanced Strategies for Therapeutic Targeting of Wild-Type and Mutant p53 in Cancer
